Ortholog: transmembrane protein 8A/B
KEGG ortholog K24576
Symbol: TMEM8A_B

Functional classification:
  KEGG Orthology (KO) > Not Included in Pathway or Brite > Unclassified: signaling and cellular processes > Signaling proteins

Genes in model organisms:
  Homo sapiens (human): TMEM8B, PGAP6
  Mus musculus (house mouse): Tmem8b, Pgap6
  Drosophila melanogaster (fruit fly): CG13654
  Rattus norvegicus (rat): Pgap6, Tmem8b
  Danio rerio (zebrafish): pgap6, tmem8b

Cross-references:
  TC: 1.N.2.1.2 1.N.2.1.5 1.N.2.1.6 1.N.2.1.7

References:
  Motohashi T et al. Molecular cloning and chromosomal mapping of a novel five-span transmembrane protein gene, M83. Biochem Biophys Res Commun 276:244-50 (2000) PMID:11006113
  Li J et al. Proteomic detection of changes in protein synthesis induced by NGX6 transfected in human nasopharyngeal carcinoma cells. J Protein Chem 20:265-71 (2001) PMID:11565907
